EC 1.1.1.387: L-serine 3-dehydrogenase (NAD(+))

Class: Oxidoreductases (EC 1.-.-.-) > Acting on the CH-OH group of donors (EC 1.1.-.-) > With NAD(+) or NADP(+) as acceptor (EC 1.1.1.-)
Reaction catalysed:
- L-serine + NAD(+) = aminoacetaldehyde + CO2 + NADH
Rhea reactions: L-serine + NAD(+) = aminoacetaldehyde + CO2 + NADH (RHEA:43628)
Comments:
- The enzyme, purified from the bacterium Pseudomonas aeruginosa, also shows activity with L-threonine (cf. EC 1.1.1.103).
- The enzyme has only very low activity with NADP(+) (cf. EC 1.1.1.276).
Pathways recorded on its proteins:
- Amino-acid degradation (1)

Swiss-Prot proteins (2 in 2 organisms):
- Pseudomonas aeruginosa (strain ATCC 15692 / DSM 22644 / CIP 104116 / JCM 14847 / LMG 12228 / 1C / PRS 101 / PAO1): PA0743 (Q9I5I6)
- Pyrobaculum calidifontis (strain DSM 21063 / JCM 11548 / VA1): Pcal_0699 (A3MU08)
